Target: ZFAND2B
Organism: Homo sapiens
Identifier: Q8WV99
Protein name: AN1-type zinc finger protein 2B

Regulation collected from pathway and interaction resources:
- Binding partners, no direction known: ASB7 [HINT, HuRI; PMID 33961781]; DAZAP2 [HPRD, HuRI, IntAct, SPIKE; PMID 16189514, 19060904, 25416956, 31515488, 32296183, 17145710]

Intercellular roles and location: intracellular